Relations of Homo sapiens CD36 in PhosphoSitePlus, through Pathway Commons

CD36 has its phosphorylation controlled by PRKCA [PMID 22247259].